ZMIZ2: pathway-derived functional interactions
Reactome functional interaction network. Organism: Homo sapiens.

ZMIZ2 is acted on by [expression control] EGR1, POU2F2, SRF, TCF12, ZEB1.
ZMIZ2 is functionally linked, without direction, to [same reaction] AR, SMARCA2, SMARCE1.